Hereditary Autoinflammatory Diseases
Organism: Homo sapiens
Source: DisGeNet, disease

Members (2):
NLRC4, TNFAIP3